MRPL17 (SGD:S000005196)
GO-CAM causal activity model. Organism: Saccharomyces cerevisiae S288C.

Annotated activities:
- MRPL17 acts in mitochondrial translation [PMID 12392552]
- MRPL17 has structural constituent of ribosome [PMID 9151978]
Other statements:
- MRPL17 (located in mitochondrion) [PMID 16823961]
- MRPL17 (part of mitochondrial large ribosomal subunit) [PMID 9151978]